Pathway figure: HIF1A activation can be inhibited at different steps along the pathway
Paper: Modulators of HIF1α and NFkB in Cancer Treatment: Is it a Rational Approach for Controlling Malignant Progression?. Marco Tafani, et al. Front Pharmacol. 2013;4:13. PMC3569619, F2

Caption: HIF1α activation can be inhibited at different steps along the pathway.
